MNXR160794: Phosphatidylinositol 4-kinase (18:2(9Z,12Z)/16:1(9Z))

Reaction: Phosphatidylinositol(18:2(9Z,12Z)/16:1(9Z)) (MNXM1093618) + ATP (MNXM3) = 1-Phosphatidyl-1D-myo-inositol 4-phosphate(18:2(9Z,12Z)/16:1(9Z)) (MNXM1093674) + ADP (MNXM40333)
Not balanced or not checked.
Compounds:
- Phosphatidylinositol(18:2(9Z,12Z)/16:1(9Z)) (MNXM1093618; biggM:pail182n61619Z)
- ATP (MNXM3; chebi:30616), C10H12N5O13P3, charge -4, SMILES NC1=NC=NC2=C1N=CN2[C@@H]1O[C@H](COP(=O)([O-])OP(=O)([O-])OP(=O)([O-])[O-])[C@@H](O)[C@H]1O
- 1-Phosphatidyl-1D-myo-inositol 4-phosphate(18:2(9Z,12Z)/16:1(9Z)) (MNXM1093674; biggM:pail4p182n61619Z)
- ADP (MNXM40333; chebi:456216), C10H12N5O10P2, charge -3, SMILES NC1=NC=NC2=C1N=CN2[C@@H]1O[C@H](COP(=O)([O-])OP(=O)([O-])[O-])[C@@H](O)[C@H]1O

The same reaction in each source database:
- BiGG PIP4K_LNA_HDE_c (Phosphatidylinositol 4-kinase (18:2(9Z,12Z)/16:1(9Z))): ADP C10H12N5O10P2 + H+ + 1-Phosphatidyl-1D-myo-inositol 4-phosphate(18:2(9Z,12Z)/16:1(9Z)) = ATP C10H12N5O13P3 + Phosphatidylinositol(18:2(9Z,12Z)/16:1(9Z))
